Kinetic measurements of one enzymatic reaction
Malbranchea aurantiaca: Acting on paired donors with incorporation of molecular oxygen (EC 1.14), malA (L0E155). Source: Function and Structure of MalA/MalA', Iterative Halogenases for Late-Stage C-H Functionalization of Indole Alkaloids (PMID 28777910).
  - forward direction; rate law Michaelis-Menten; recombinant; concentration(Cl-) 0.05 M, concentration(Premalbrancheamide) 5e-06 to 8e-05 M, concentration(FAD) 0.0001 M, Km(Premalbrancheamide) 7e-06 ± 2.9e-06 M, kcat/Km(Premalbrancheamide) 191.5 ± 0.3333 M^-1 s^-1, kcat 0.001333 ± 0.0008333 s^-1, concentration(unknown compound) 1.8e-06 M

Reaction: Cl- + 2 H+ + FAD + Premalbrancheamide <-> FADH2 + Malbrancheamide B (SABIO-RK)